# KDR
Type: protein
Organism: Homo sapiens
Identifier: P35968
Protein name: Vascular endothelial growth factor receptor 2

Curated causal relations that act on it:
- VEGFA (Vascular endothelial growth factor A, long form) up-regulates KDR by binding.
  Evidence (PMID 17658244; Homo sapiens, macrophage, monocyte): Binding of vegf to the receptor induces dimerisation and autophosphorylation of specific intracellular tyrosine residues. Activation of intracellular cascades results in proliferation, migration, survival and increased permeability.
- VEGFC (Vascular endothelial growth factor C) up-regulates KDR by binding.
  Evidence (PMID 9435229; Homo sapiens, muscle, skeletal muscle, lung): Vegf-c is also a ligand for vegfr-2 (12), but the functional significance of this potential interaction in vivo is unknown
- VEGFD (Vascular endothelial growth factor D) up-regulates KDR by binding.
  Evidence (PMID 9435229; Homo sapiens): Vegf-d is a ligand for both vegf receptors (vegfrs) vegfr-2 (flk1) and vegfr-3 (flt4) and can activate these receptors.
- KDR (Vascular endothelial growth factor receptor 2) up-regulates KDR by phosphorylation at Tyr996 (EEAPEDLyKDFLTLE), Tyr1214 (VCDPKFHyDNTAGIS), Tyr951 (RFRQGKDyVGAIPVD), Tyr1175 (AQQDGKDyIVLPISE), Tyr1059 (DIYKDPDyVRKGDAR), Tyr1054 (FGLARDIyKDPDYVR).
  Evidence (PMID 10102632; Homo sapiens): Autophosphorylation of kdr in the kinase domain is required for maximal vegf-stimulated kinase activity and receptor internalizationthe intensity of vegf-induced autophosphorylation is significantly reduced when using receptor mutated at y996, confirming that this is a major site of autophosphorylation. Second, tyrosines 951 and 996 are the only two tyrosines in the receptor's kinase insert domain, and there is strong evidence from studies using the pdgfr and cfms that autophosphorylation of tyrosines in this domain leads to important signaling events.
  Evidence (PMID 17658244; Homo sapiens, macrophage, monocyte): Binding of vegf to the receptor induces dimerisation and autophosphorylation of specific intracellular tyrosine residues. Activation of intracellular cascades results in proliferation, migration, survival and increased permeability.
- SRC (Proto-oncogene tyrosine-protein kinase Src) up-regulates the activity of KDR by phosphorylation at Tyr1175 (AQQDGKDyIVLPISE).
  Evidence (PMID 19050761; Homo sapiens): In contrast, our analysis showed that over-expression of c-Src significantly enhances the ability of VEGFR-2 to stimulate proliferation of PAE cells and over-expression of dominant negative Src (Src kinase-dead) inhibits the VEGFR-2 driven proliferation of PAE cells (XREF_FIG). Taken together, the data demonstrate that Src kinases upon activation by VEGFR-2 phosphorylate Y1173 of VEGFR-2 (XREF_FIG).
- IRX1 (Iroquois-class homeodomain protein IRX-1) increases the expression of KDR by transcriptional regulation (indirect).
  Evidence (PMID 20440264; Homo sapiens, SGC-7901 cell): We identified a number of target genes by global microarray analysis after IRX1 transfection combined with real-time PCR and chromatin immunoprecipitation assay.  Upregulation of PTGS2, ANPEP, KDR, UGT8, INHBA, ERMAP, RALGPS1 and SPON1 was confirmed.
- ramucirumab (antibody) down-regulates the activity of KDR by binding.
  Evidence (PMID 28395526; Homo sapiens): Ramucirumab (Cyramza), an anti-angionenic agent was approved in 2014 for treatment of several malignancies, including second-line treatment of patients with NSCLC with disease progression on or after platinum-based chemotherapy. Ramucirumab, an anti-VEGFR2 agent, combined with docetaxel, was FDA-approved for NSCLC patients.
- (2R)-1-[[4-[(4-fluoro-2-methyl-1H-indol-5-yl)oxy]-5-methyl-6-pyrrolo[2,1-f][1,2,4]triazinyl]oxy]-2-propanol (chemical) down-regulates KDR by chemical inhibition.
  Evidence (Other; Homo sapiens; Selleck)
- (2R)-1-[[4-[(4-fluoro-2-methyl-1H-indol-5-yl)oxy]-5-methyl-6-pyrrolo[2,1-f][1,2,4]triazinyl]oxy]-2-propanol (chemical) down-regulates the activity of KDR by chemical inhibition.
  Evidence (PMID 22037378; in vitro): Our data set represents the most detailed comprehensive assessment of the reactivity of known and clinical kinase inhibitors across the kinome published to date.   The data also show that for at least 15 of the 27 kinases that are the primary, intended targets for the compounds tested and that are represented in the assay panel, selective inhibitors, as assessed by both absolute selectivity across the kinome and selectivity relative to the primary target, are among the 72 tested here.
- 1-(2,4-difluorophenyl)-3-[4-[(6,7-dimethoxy-4-quinolinyl)oxy]-2-fluorophenyl]urea (chemical) down-regulates KDR by chemical inhibition.
  Evidence (Other; Homo sapiens; Selleck)
- 1-[2-chloro-4-[(6,7-dimethoxy-4-quinolinyl)oxy]phenyl]-3-(5-methyl-3-isoxazolyl)urea (chemical) down-regulates KDR by chemical inhibition.
  Evidence (Other; Homo sapiens; Selleck)
- 1-methyl-5-[[2-[5-(trifluoromethyl)-1H-imidazol-2-yl]-4-pyridinyl]oxy]-N-[4-(trifluoromethyl)phenyl]-2-benzimidazolamine (chemical) down-regulates the activity of KDR by chemical inhibition.
  Evidence (PMID 22037378; in vitro): Our data set represents the most detailed comprehensive assessment of the reactivity of known and clinical kinase inhibitors across the kinome published to date.   The data also show that for at least 15 of the 27 kinases that are the primary, intended targets for the compounds tested and that are represented in the assay panel, selective inhibitors, as assessed by both absolute selectivity across the kinome and selectivity relative to the primary target, are among the 72 tested here.
- 1-methyl-5-[[2-[5-(trifluoromethyl)-1H-imidazol-2-yl]-4-pyridinyl]oxy]-N-[4-(trifluoromethyl)phenyl]-2-benzimidazolamine (chemical) down-regulates KDR by chemical inhibition.
  Evidence (Other; Homo sapiens; Selleck)
- 2-Hydroxy-3-[N-[4-[methyl-[2-(4-methylpiperazin-1-yl)acetyl]amino]phenyl]-C-phenylcarbonimidoyl]-1H-indole-6-carboxylic acid (chemical) down-regulates the activity of KDR by chemical inhibition.
  Evidence (PMID 22037378; in vitro): Our data set represents the most detailed comprehensive assessment of the reactivity of known and clinical kinase inhibitors across the kinome published to date.   The data also show that for at least 15 of the 27 kinases that are the primary, intended targets for the compounds tested and that are represented in the assay panel, selective inhibitors, as assessed by both absolute selectivity across the kinome and selectivity relative to the primary target, are among the 72 tested here.
- 3-(4-quinolinylmethylamino)-N-[4-(trifluoromethoxy)phenyl]-2-thiophenecarboxamide (chemical) down-regulates KDR by chemical inhibition.
  Evidence (Other; Homo sapiens; Selleck)
- 4-[(4-fluoro-2-methyl-1H-indol-5-yl)oxy]-6-methoxy-7-[3-(1-pyrrolidinyl)propoxy]quinazoline (chemical) down-regulates KDR by chemical inhibition.
  Evidence (Other; Homo sapiens; Selleck)
- 4-methyl-3-[[1-methyl-6-(3-pyridinyl)-4-pyrazolo[3,4-d]pyrimidinyl]amino]-N-[3-(trifluoromethyl)phenyl]benzamide (chemical) down-regulates KDR by chemical inhibition.
  Evidence (Other; Homo sapiens; Selleck)
- 5-[(Z)-(5-Fluoro-2-oxo-1H-indol-3-ylidene)methyl]-N-[(2S)-2-hydroxy-3-morpholin-4-ylpropyl]-2,4-dimethyl-3H-pyrrole-3-carboxamide (chemical) down-regulates the activity of KDR by chemical inhibition.
  Evidence (PMID 22037378; in vitro): Our data set represents the most detailed comprehensive assessment of the reactivity of known and clinical kinase inhibitors across the kinome published to date.   The data also show that for at least 15 of the 27 kinases that are the primary, intended targets for the compounds tested and that are represented in the assay panel, selective inhibitors, as assessed by both absolute selectivity across the kinome and selectivity relative to the primary target, are among the 72 tested here.
- BMS 794833 (chemical) down-regulates KDR by chemical inhibition.
  Evidence (Other; Homo sapiens; Selleck)
- Brivanib alaninate (chemical) down-regulates KDR by chemical inhibition.
  Evidence (Other; Homo sapiens; Selleck)
- C25H27N5O4S (chemical) down-regulates KDR by chemical inhibition.
  Evidence (Other; Homo sapiens; Selleck)
- KRN-633 (chemical) down-regulates KDR by chemical inhibition.
  Evidence (Other; Homo sapiens; Selleck)
- N-[[3-fluoro-4-[[2-(1-methyl-4-imidazolyl)-7-thieno[3,2-b]pyridinyl]oxy]anilino]-sulfanylidenemethyl]-2-phenylacetamide (chemical) down-regulates KDR by chemical inhibition.
  Evidence (Other; Homo sapiens; Selleck)
- N1'-[3-fluoro-4-[[6-methoxy-7-[3-(4-morpholinyl)propoxy]-4-quinolinyl]oxy]phenyl]-N1-(4-fluorophenyl)cyclopropane-1,1-dicarboxamide (chemical) down-regulates the activity of KDR by chemical inhibition.
  Evidence (PMID 22037378; in vitro): Our data set represents the most detailed comprehensive assessment of the reactivity of known and clinical kinase inhibitors across the kinome published to date.   The data also show that for at least 15 of the 27 kinases that are the primary, intended targets for the compounds tested and that are represented in the assay panel, selective inhibitors, as assessed by both absolute selectivity across the kinome and selectivity relative to the primary target, are among the 72 tested here.
- N1'-[3-fluoro-4-[[6-methoxy-7-[3-(4-morpholinyl)propoxy]-4-quinolinyl]oxy]phenyl]-N1-(4-fluorophenyl)cyclopropane-1,1-dicarboxamide (chemical) down-regulates KDR by chemical inhibition.
  Evidence (PMID 21697284; Homo sapiens, leukemia cell): Exel-2880 (xl880, gsk1363089) is a small-molecule kinase inhibitor that targets members of the hgf and vegf receptor tyrosine kinase families, with additional inhibitory activity toward kit, flt-3, platelet-derived growth factor receptor _, and tie-2.
- Telatinib (chemical) down-regulates KDR by chemical inhibition.
  Evidence (Other; Homo sapiens; Selleck)
- axitinib (chemical) down-regulates KDR by chemical inhibition.
  Evidence (PMID 21297102; Homo sapiens, breast cancer cell): Axitinib , a highly selective inhibitor of vascular endothelial growth factor receptors taken orally, is approved for second-line treatment of advanced renal cell carcinoma (rcc) after failure of prior treatment with sunitinib or a cytokine.
- axitinib (chemical) down-regulates the activity of KDR by chemical inhibition.
  Evidence (PMID 22037378; in vitro): Our data set represents the most detailed comprehensive assessment of the reactivity of known and clinical kinase inhibitors across the kinome published to date.   The data also show that for at least 15 of the 27 kinases that are the primary, intended targets for the compounds tested and that are represented in the assay panel, selective inhibitors, as assessed by both absolute selectivity across the kinome and selectivity relative to the primary target, are among the 72 tested here.
- cabozantinib (chemical) down-regulates KDR by chemical inhibition.
  Evidence (Other; Homo sapiens; Selleck)
- canertinib (chemical) down-regulates the activity of KDR by chemical inhibition.
  Evidence (PMID 22037378; in vitro): Our data set represents the most detailed comprehensive assessment of the reactivity of known and clinical kinase inhibitors across the kinome published to date.   The data also show that for at least 15 of the 27 kinases that are the primary, intended targets for the compounds tested and that are represented in the assay panel, selective inhibitors, as assessed by both absolute selectivity across the kinome and selectivity relative to the primary target, are among the 72 tested here.
- lapatinib (chemical) down-regulates the activity of KDR by chemical inhibition.
  Evidence (PMID 21443688; Homo sapiens, HUVEC cell): YN968D1 potently suppressed the kinase activities of VEGFR-2, c-kit and c-src, and inhibited cellular phosphorylation of VEGFR-2, c-kit and PDGFRβ.
- lenvatinib (chemical) down-regulates KDR by chemical inhibition.
  Evidence (Other; Homo sapiens; Selleck)
- linifanib (chemical) down-regulates KDR by chemical inhibition.
  Evidence (Other; Homo sapiens; Selleck)
- linifanib (chemical) down-regulates the activity of KDR by chemical inhibition.
  Evidence (PMID 22037378; in vitro): Our data set represents the most detailed comprehensive assessment of the reactivity of known and clinical kinase inhibitors across the kinome published to date.   The data also show that for at least 15 of the 27 kinases that are the primary, intended targets for the compounds tested and that are represented in the assay panel, selective inhibitors, as assessed by both absolute selectivity across the kinome and selectivity relative to the primary target, are among the 72 tested here.
- midostaurin (chemical) down-regulates the activity of KDR by chemical inhibition.
  Evidence (PMID 16969355): Midostaurin (PKC412A), N-benzoyl-staurosporine, potently inhibits protein kinase C alpha (PKCalpha), VEGFR2, KIT, PDGFR and FLT3 tyrosine kinases
- motesanib (chemical) down-regulates the activity of KDR by chemical inhibition.
  Evidence (PMID 22037378; in vitro): Our data set represents the most detailed comprehensive assessment of the reactivity of known and clinical kinase inhibitors across the kinome published to date.   The data also show that for at least 15 of the 27 kinases that are the primary, intended targets for the compounds tested and that are represented in the assay panel, selective inhibitors, as assessed by both absolute selectivity across the kinome and selectivity relative to the primary target, are among the 72 tested here.
- motesanib (chemical) down-regulates KDR by chemical inhibition.
  Evidence (Other; Homo sapiens; Selleck)
- nintedanib (chemical) down-regulates the activity of KDR by chemical inhibition.
  Evidence (PMID 18559524; in vitro): In this report, we describe the preclinical profile of BIBF 1120, a combined VEGFR, FGFR, and PDGFR inhibitor currently entering phase III clinical studies in non–small cell lung carcinoma and other cancers.
- nintedanib (chemical) down-regulates KDR by chemical inhibition.
  Evidence (Other; Homo sapiens; Selleck)
- orantinib (chemical) down-regulates KDR by chemical inhibition.
  Evidence (Other; Homo sapiens; Selleck)
- pazopanib (chemical) down-regulates the activity of KDR by chemical inhibition.
  Evidence (PMID 18620382; Homo sapiens, HUVEC cell): Pyrimidine 13 showed good potency against all the human VEGFR receptors with an IC50 of 10, 30, and 47 nM for VEGFR-1, -2, and -3, respectively. Significant activity was also seen against the closely related tyrosine receptor kinases PDGFRβ, c-Kit, FGF-R1, and c-fms with IC50's of 84, 74, 140, and 146 nM, respectively.
  Evidence (PMID 22037378; in vitro): Our data set represents the most detailed comprehensive assessment of the reactivity of known and clinical kinase inhibitors across the kinome published to date.   The data also show that for at least 15 of the 27 kinases that are the primary, intended targets for the compounds tested and that are represented in the assay panel, selective inhibitors, as assessed by both absolute selectivity across the kinome and selectivity relative to the primary target, are among the 72 tested here.
- pazopanib hydrochloride (chemical) down-regulates KDR by chemical inhibition.
  Evidence (Other; Homo sapiens; Selleck)
- ponatinib (chemical) down-regulates the activity of KDR by chemical inhibition.
  Evidence (PMID 23430109; in vitro): AP24534 also inhibited SRC (IC50: 5.4 nM) and members of the VEGFR, FGFR, and PDGFR families of receptor tyrosine kinases (Table 1 and Table S1)
- regorafenib (chemical) down-regulates KDR by chemical inhibition.
  Evidence (Other; Homo sapiens; Selleck)
- sorafenib (chemical) down-regulates the activity of KDR by chemical inhibition.
  Evidence (PMID 22037378; in vitro): Our data set represents the most detailed comprehensive assessment of the reactivity of known and clinical kinase inhibitors across the kinome published to date.   The data also show that for at least 15 of the 27 kinases that are the primary, intended targets for the compounds tested and that are represented in the assay panel, selective inhibitors, as assessed by both absolute selectivity across the kinome and selectivity relative to the primary target, are among the 72 tested here.
- sorafenib tosylate (chemical) down-regulates the activity of KDR by chemical inhibition.
  Evidence (PMID 16757355; in vitro): Further characterization of sorafenib revealed that this molecule was a multikinase inhibitor that targeted the vascular endothelial growth factor receptor family (VEGFR-2 and VEGFR-3) and platelet-derived growth factor receptor family (PDGFR-beta and Kit), which play key roles in tumor progression and angiogenesis. The in vitro and cellular profile of sorafenib is summarized in Table I.
- sunitinib (chemical) down-regulates the activity of KDR by chemical inhibition.
  Evidence (PMID 20570526; Homo sapiens): Sunitinib [inhibits KDR, PDGFR2, PDGFRβ, c-KIT and FLT3; approved for the treatment of renal cell carcinoma and imatinib-resistant gastrointestinal stromal tumors],
  Evidence (PMID 22037378; in vitro): Our data set represents the most detailed comprehensive assessment of the reactivity of known and clinical kinase inhibitors across the kinome published to date.   The data also show that for at least 15 of the 27 kinases that are the primary, intended targets for the compounds tested and that are represented in the assay panel, selective inhibitors, as assessed by both absolute selectivity across the kinome and selectivity relative to the primary target, are among the 72 tested here.
- sunitinib (chemical) down-regulates KDR by chemical inhibition.
  Evidence (PMID 21993628; Homo sapiens): The vegfr/pdgfr inhibitor sunitinib (selleck) was used at 35 mg/kg in citrate-buffered water and administered daily by oral gavage for 7 days.
  Evidence (PMID 20185585; Homo sapiens): The vegfr/pdgfr inhibitor sunitinib (selleck) was used at 35 mg/kg in citrate-buffered water and administered daily by oral gavage for 7 days.
  Evidence (PMID 21423276; Homo sapiens): The vegfr/pdgfr inhibitor sunitinib (selleck) was used at 35 mg/kg in citrate-buffered water and administered daily by oral gavage for 7 days.
- vandetanib (chemical) down-regulates the activity of KDR by chemical inhibition.
  Evidence (PMID 22037378; in vitro): Our data set represents the most detailed comprehensive assessment of the reactivity of known and clinical kinase inhibitors across the kinome published to date.   The data also show that for at least 15 of the 27 kinases that are the primary, intended targets for the compounds tested and that are represented in the assay panel, selective inhibitors, as assessed by both absolute selectivity across the kinome and selectivity relative to the primary target, are among the 72 tested here.
- vandetanib (chemical) down-regulates KDR by chemical inhibition.
  Evidence (Other; Homo sapiens; Selleck)
- vatalanib (chemical) down-regulates the activity of KDR by chemical inhibition.
  Evidence (PMID 22037378; in vitro): Our data set represents the most detailed comprehensive assessment of the reactivity of known and clinical kinase inhibitors across the kinome published to date.   The data also show that for at least 15 of the 27 kinases that are the primary, intended targets for the compounds tested and that are represented in the assay panel, selective inhibitors, as assessed by both absolute selectivity across the kinome and selectivity relative to the primary target, are among the 72 tested here.
- vatalanib (chemical) down-regulates KDR by chemical inhibition.
  Evidence (Other; Homo sapiens; Selleck)
- PTPN1 (Tyrosine-protein phosphatase non-receptor type 1) down-regulates the activity of KDR by dephosphorylation at Tyr1175 (AQQDGKDyIVLPISE).
  Evidence (PMID 23639442; Homo sapiens): This led to increased PTPN1 (PTP1b)-mediated dephosphorylation of VEGFR2 at Y 1175 , the site involved in activating ERK signaling.
- PTPN2 (Tyrosine-protein phosphatase non-receptor type 2) down-regulates the activity of KDR by dephosphorylation at Tyr1059 (DIYKDPDyVRKGDAR), Tyr1214 (VCDPKFHyDNTAGIS), Tyr1054 (FGLARDIyKDPDYVR), Tyr1175 (AQQDGKDyIVLPISE).
  Evidence (PMID 18840653; Homo sapiens, HEK-293 cell): We show that a TCPTP substrate-trapping mutant interacts with VEGFR2. Moreover, TCPTP dephosphorylates VEGFR2 in a phosphosite-specific manner, inhibits its kinase activity and prevents its internalization from the cell surface.  The autophosphorylation sites Tyr1054/1059 and Tyr1214 were dephosphorylated by TCPTP (Fig. 4B). Tyr996, the functional significance of which is currently uncertain (Olsson et al., 2006), was a TCPTP target as well.
  Evidence (PMID 29955047; Homo sapiens): Collectively, our findings indicate that TC-PTP negatively regulates Flk-1 and JNK signaling via direct dephosphorylation of Flk-1 on its Y1173 residue, which contributes to increased epidermal apoptosis in response to UVB exposure. TC-PTP dephosphorylates activated Flk-1 at Y1173 after UVB irradiation, which is followed by the suppression of JNK phosphorylation. TC-PTP promotes UVB induced apoptosis in keratinocytes by dephosphorylating Flk-1 tyrosine residue 1173.
  Evidence (PMID 29955047; Homo sapiens): Collectively, our findings indicate that TC-PTP negatively regulates Flk-1 and JNK signaling via direct dephosphorylation of Flk-1 on its Y1173 residue, which contributes to increased epidermal apoptosis in response to UVB exposure. Use of a TC-PTP substrate trapping mutant for immunoprecipitation analysis showed that TC-PTP dephosphorylates four different tyrosine residues of Flk-1 -- Y1052, Y1057, Y1212, and Y994 -- in human umbilical vein endothelial cells; however, it did not dephosphorylate the Y1173 residue of Flk-1 38.
- PTPN2 (Tyrosine-protein phosphatase non-receptor type 2) down-regulates KDR by dephosphorylation at Tyr1214 (VCDPKFHyDNTAGIS), Tyr996 (EEAPEDLyKDFLTLE).
  Evidence (PMID 18840653; Homo sapiens): Vegfr2 contains several critical tyrosine residues that are autophosphorylated following activation. Our phosphorylation assays showed that tcptp was able to target specific tyrosines in vegfr2. The autophosphorylation sites tyr1054/1059 and tyr1214 were dephosphorylated by tcptp. Tyr996 was a tcptp target as well.
- PTPN6 (Tyrosine-protein phosphatase non-receptor type 6) down-regulates the activity of KDR by dephosphorylation at Tyr1175 (AQQDGKDyIVLPISE), Tyr1059 (DIYKDPDyVRKGDAR).
  Evidence (PMID 18377662; Homo sapiens): Src homology 2 (SH2) domain containing protein tyrosine phosphatase-1 (SHP-1) dephosphorylates VEGF Receptor-2 and attenuates endothelial DNA synthesis, but not migration Knockdown of SHP-1 by siRNA or inhibition of c-Src by an inhibitor, results in augmented DNA synthesis perhaps due to increased phosphorylation of at least three tyrosine residues of KDR 996, 1059 and 1175
- PTPRB (Receptor-type tyrosine-protein phosphatase beta) down-regulates the activity of KDR by dephosphorylation at Tyr1175 (AQQDGKDyIVLPISE).
  Evidence (PMID 19136612; Homo sapiens): VE-PTP/VEGFR2 complex formation resumes with time, leading to dephosphorylation and deactivation of VEGFR2 (right). B) In VE-PTP-deficient cells, such as after siRNA treatment, VEGFR2 activation (middle) is exaggerated, leading to increased phosphorylation at the Y951 and Y1175 phosphorylation sites
- PTPRG (Receptor-type tyrosine-protein phosphatase gamma) down-regulates the activity of KDR by dephosphorylation at Tyr1054 (FGLARDIyKDPDYVR), Tyr1059 (DIYKDPDyVRKGDAR).
  Evidence (PMID 25624455; in vitro): PTPRG activation by the P1-WD peptide affected the tyrosine phosphorylation of several signaling molecules. Data analysis identified 31 molecules whose phosphorylation was modified in a statistically significant manner (Table I). inhibition of ABL1, BMX, BTK, DAB1, ITGB1, JAK2, KDR, KIT, LIMK1, MET, PDGFRB, SHC1, and VCL correlates with tyrosine dephosphorylation. In contrast, SRC inhibition correlates with hyperphosphorylation of the inhibitory Tyr530 residue and with dephosphorylation of the activatory Tyr419. Moreover, CDK2 and CTTN inhibition correlates with a hyperphosphorylation of the inhibitory Tyr15 and Tyr470, respectively. In contrast, a subgroup of 13 proteins, including BLNK, DOK2, ERBB2, GRIN2B, INSR, PDGFRA, PRKCD, PXN, STAT1, STAT2, STAT3, STAT5A, and ZAP70, appears to be activated by PTPRG activity.
- PTPRJ (Receptor-type tyrosine-protein phosphatase eta) down-regulates KDR by dephosphorylation at Tyr1054 (FGLARDIyKDPDYVR), Tyr1059 (DIYKDPDyVRKGDAR).
  Evidence (PMID 18936167; Homo sapiens): The autoactivation residues y1054 and y1059 are targeted by dep-1 and this results in the inhibition of kinase activity and the consequent general dephosphorylation of vegfr2.
- PTPRJ (Receptor-type tyrosine-protein phosphatase eta) down-regulates the activity of KDR by dephosphorylation at Tyr1054 (FGLARDIyKDPDYVR), Tyr1059 (DIYKDPDyVRKGDAR).
  Evidence (PMID 18936167; Homo sapiens): These results therefore suggest that the autoactivation residues Y1054 and Y1059 are targeted by DEP-1 and that this results in the inhibition of kinase activity and the consequent general dephosphorylation of VEGFR2.
- CHKA (Choline kinase alpha) destabilizes KDR by phosphorylation.
  Evidence (PMID 22711876; Homo sapiens): Here, we show for the first time a possible mechanism by which CKI dependent phosphorylation of VEGFR2 at specific sites in its C-terminal tail triggers SCF beta-TRCP -mediated VEGFR2 ubiquitination and destruction.
- CSNK1D (Casein kinase I isoform delta) down-regulates the activity of KDR by phosphorylation.
  Evidence (PMID 22711876; Homo sapiens): CKIdelta phosphorylates VEGFR2 at both DSG and DDTD phosphodegrons to promote its interaction with beta-TRCP1. In a reciprocal set of experiments, we found that overexpression of CKIdelta markedly decreased the half-life of VEGFR2 (XREF_FIG).
- DLL4 (Delta-like protein 4) represses the expression of KDR by transcriptional regulation (indirect).
  Evidence (PMID 18339870; Homo sapiens): Dll4 down-regulates vascular endothelial growth factor (vegf) receptor 2 and nrp1 expression and inhibits vegf function
- PTPN2 (Tyrosine-protein phosphatase non-receptor type 2) acts, with unknown effect, on KDR by dephosphorylation at Tyr996 (EEAPEDLyKDFLTLE).
  Evidence (PMID 18840653; Homo sapiens, HEK-293 cell): We show that a TCPTP substrate-trapping mutant interacts with VEGFR2. Moreover, TCPTP dephosphorylates VEGFR2 in a phosphosite-specific manner, inhibits its kinase activity and prevents its internalization from the cell surface.  The autophosphorylation sites Tyr1054/1059 and Tyr1214 were dephosphorylated by TCPTP (Fig. 4B). Tyr996, the functional significance of which is currently uncertain (Olsson et al., 2006), was a TCPTP target as well.
- PTPN6 (Tyrosine-protein phosphatase non-receptor type 6) acts, with unknown effect, on KDR by dephosphorylation at Tyr996 (EEAPEDLyKDFLTLE).
  Evidence (PMID 18840653; Homo sapiens, HEK-293 cell): Src homology 2 (SH2) domain containing protein tyrosine phosphatase-1 (SHP-1) dephosphorylates VEGF Receptor-2 and attenuates endothelial DNA synthesis, but not migration Knockdown of SHP-1 by siRNA or inhibition of c-Src by an inhibitor, results in augmented DNA synthesis perhaps due to increased phosphorylation of at least three tyrosine residues of KDR 996, 1059 and 1175